Organism: Nesocodon mauritianus (Blue Mauritius bellflower) (Wahlenbergia mauritiana)

Member: Sinalpyl alcohol oxidase Nec3, gene NEC3, UniProt P0DO52, EC 1.1.3.-
  (E)-sinapyl alcohol + O2 => (E)-sinapaldehyde + H2O2 [RHEA:72031] PMID:35074876
  Cofactors: FAD
  Function: Involved in the production of blood-red nectar containing the alkaloid nesocodin and that serves as a visual attractant for pollinator visitation, including vertebrates such as Phelsuma geckos (PubMed:35074876). The nectar is initially acidic and pale yellow, but slowly becomes alkaline before turning into red within 24 hours (PubMed:35074876). Together with NEC1 and NEC2, facilitates the condensation of sinapaldehyde ((E)-3,5-dimethoxy-4-hydroxycinnamaldehyde) and proline to form nesocodin, a pigment with a stable imine bond (PubMed:35074876). Catalyzes the conversion of sinapyl alcohol to sinapaldehyde (PubMed:35074876).
  Evidence for the pathway: experimental (PMID:35074876)

Pathway: Alkaloid biosynthesis in Nesocodon mauritianus (Blue Mauritius bellflower) (Wahlenbergia mauritiana).
